L-fucose degradation in Escherichia coli (strain ATCC 8739 / DSM 1576 / NBRC 3972 / NCIMB 8545 / WDCM 00012 / Crooks)

Class: Carbohydrate degradation

Sub-pathway: L-lactaldehyde and glycerone phosphate from L-fucose
Step 1 of 3: L-fucose isomerase, gene fucI (EcolC_0910), UniProt B1IU39, EC 5.3.1.25
  L-fucose = L-fuculose [RHEA:17233]
  Cofactors: Mn(2+)
  Location: Cytoplasm
  Evidence for the pathway: by sequence model
